Pathway figure: Key signaling pathways regulating FOXO1 and cellular stress responses in the endometrium and endometriosis
Paper: Molecular Regulation of FOXO1 and Its Pathophysiological Significance in Endometriosis: A Narrative Review. Hiroshi Kobayashi, et al. Antioxidants (Basel). 2026 Jan;15(1). PMC12838002, F2
Candidate Homo sapiens genes, from OCR of the figure and alias matching: TNF, FOXO1, MTOR

Caption: Key signaling pathways regulating FOXO1 and cellular stress responses in the endometrium and endometriosis. ① PI3K/AKT/mTOR pathway: Activated by growth factors, cytokines, and estrogen, this pathway promotes cell proliferation, survival, and metabolism while inhibiting apoptosis. In endometriosis, hyperactivation of PI3K/AKT/mTOR contributes to progesterone resistance, oxidative stress tolerance, and defective decidualization. ② JNK and p38 MAPK pathways: Transient activation under oxidative stress induces antioxidant defense and senescence during normal decidualization. In endometriosis, chronic activation leads to persistent inflammation, abnormal senescence, and apoptosis resistance through JNK/p38 and NF-κB–mediated anti-apoptotic signaling. ③ NF-κB pathway: Activated by oxidative stress, cytokines, and DNA damage, NF-κB induces inflammatory cytokines and SASP factors, supporting cell survival and angiogenesis. Chronic activation drives sustained inflammation, fibrosis, and lesion persistence. ④ STAT3 pathway: Activated by IL-6 and related cytokines via JAK signaling, STAT3 cooperates with NF-κB to amplify SASP production, forming a positive feedback loop that maintains chronic inflammation and senescence
